SCY1-like protein 2
KEGG ortholog K17541
Symbol: SCYL2

## Diseases
* Arthrogryposis multiplex congenita (H02299)

## Functional classification
* KEGG Orthology (KO) > Brite Hierarchies > Protein families: metabolism > Protein kinases
* KEGG Orthology (KO) > Brite Hierarchies > Protein families: genetic information processing > Membrane trafficking
* Protein kinases > Serine/threonine kinases: Other > SCY1 family [OT]
* Membrane trafficking > Endocytosis > Clathrin-mediated endocytosis > Kinases

## Genes in model organisms
* Homo sapiens (human): SCYL2
* Mus musculus (house mouse): Scyl2
* Drosophila melanogaster (fruit fly): CG1951, bma
* Saccharomyces cerevisiae (budding yeast): SCY1
* Arabidopsis thaliana (thale cress): AT1G22870, AT1G71410
* Rattus norvegicus (rat): Scyl2
* Danio rerio (zebrafish): scyl2
* Schizosaccharomyces pombe (fission yeast): ppk32
* Oryza sativa japonica (Japanese rice): 4326650

## References
* Conner SD and Schmid SL. CVAK104 is a novel poly-L-lysine-stimulated kinase that targets the beta2-subunit of AP2. J Biol Chem 280:21539-44 (2005) doi:10.1074/jbc.M502462200
